Organism: Sus scrofa (Pig)

Member: Long-chain specific acyl-CoA dehydrogenase, mitochondrial, gene ACADL, UniProt P79274, EC 1.3.8.8, 1.3.8.7
  a long-chain 2,3-saturated fatty acyl-CoA + oxidized [electron-transfer flavoprotein] + H(+) => a long-chain (2E)-enoyl-CoA + reduced [electron-transfer flavoprotein] [RHEA:17721]
  a medium-chain 2,3-saturated fatty acyl-CoA + oxidized [electron-transfer flavoprotein] + H(+) => a medium-chain (2E)-enoyl-CoA + reduced [electron-transfer flavoprotein] [RHEA:14477]
  docosanoyl-CoA + oxidized [electron-transfer flavoprotein] + H(+) => (2E)-docosenoyl-CoA + reduced [electron-transfer flavoprotein] [RHEA:47228]
  eicosanoyl-CoA + oxidized [electron-transfer flavoprotein] + H(+) => (2E)-eicosenoyl-CoA + reduced [electron-transfer flavoprotein] [RHEA:47236]
  octadecanoyl-CoA + oxidized [electron-transfer flavoprotein] + H(+) => (2E)-octadecenoyl-CoA + reduced [electron-transfer flavoprotein] [RHEA:47240]
  oxidized [electron-transfer flavoprotein] + hexadecanoyl-CoA + H(+) => (2E)-hexadecenoyl-CoA + reduced [electron-transfer flavoprotein] [RHEA:43448]
  tetradecanoyl-CoA + oxidized [electron-transfer flavoprotein] + H(+) => (2E)-tetradecenoyl-CoA + reduced [electron-transfer flavoprotein] [RHEA:47316]
  dodecanoyl-CoA + oxidized [electron-transfer flavoprotein] + H(+) => (2E)-dodecenoyl-CoA + reduced [electron-transfer flavoprotein] [RHEA:47296]
  decanoyl-CoA + oxidized [electron-transfer flavoprotein] + H(+) => (2E)-decenoyl-CoA + reduced [electron-transfer flavoprotein] [RHEA:48176]
  octanoyl-CoA + oxidized [electron-transfer flavoprotein] + H(+) => (2E)-octenoyl-CoA + reduced [electron-transfer flavoprotein] [RHEA:48180]
  hexanoyl-CoA + oxidized [electron-transfer flavoprotein] + H(+) => (2E)-hexenoyl-CoA + reduced [electron-transfer flavoprotein] [RHEA:43464]
  (5E)-tetradecenoyl-CoA + oxidized [electron-transfer flavoprotein] + H(+) => (2E,5E)-tetradecadienoyl-CoA + reduced [electron-transfer flavoprotein] [RHEA:49828]
  (11Z)-octadecenoyl-CoA + oxidized [electron-transfer flavoprotein] + H(+) => (2E,11Z)-octadecadienoyl-CoA + reduced [electron-transfer flavoprotein] [RHEA:83023]
  (9Z)-hexadecenoyl-CoA + oxidized [electron-transfer flavoprotein] + H(+) => (2E,9Z)-hexadecadienoyl-CoA + reduced [electron-transfer flavoprotein] [RHEA:47304]
  (7Z)-tetradecenoyl-CoA + oxidized [electron-transfer flavoprotein] + H(+) => (2E,7Z)-tetradecadienoyl-CoA + reduced [electron-transfer flavoprotein] [RHEA:82939]
  (5Z)-dodecenoyl-CoA + oxidized [electron-transfer flavoprotein] + H(+) => (2E,5Z)-dodecadienoyl-CoA + reduced [electron-transfer flavoprotein] [RHEA:82951]
  (13Z)-docosenoyl-CoA + oxidized [electron-transfer flavoprotein] + H(+) => (2E,13Z)-docosadienoyl-CoA + reduced [electron-transfer flavoprotein] [RHEA:83051]
  (11Z)-eicosenoyl-CoA + oxidized [electron-transfer flavoprotein] + H(+) => (2E,11Z)-eicosadienoyl-CoA + reduced [electron-transfer flavoprotein] [RHEA:83055]
  oxidized [electron-transfer flavoprotein] + (9Z)-octadecenoyl-CoA + H(+) => (2E,9Z)-octadecadienoyl-CoA + reduced [electron-transfer flavoprotein] [RHEA:47300]
  (7Z)-hexadecenoyl-CoA + oxidized [electron-transfer flavoprotein] + H(+) => (2E,7Z)-hexadecadienoyl-CoA + reduced [electron-transfer flavoprotein] [RHEA:47432]
  (5Z)-tetradecenoyl-CoA + oxidized [electron-transfer flavoprotein] + H(+) => (2E,5Z)-tetradecadienoyl-CoA + reduced [electron-transfer flavoprotein] [RHEA:47448]
  (6Z)-hexadecenoyl-CoA + oxidized [electron-transfer flavoprotein] + H(+) => (2E,6Z)-hexadecadienoyl-CoA + reduced [electron-transfer flavoprotein] [RHEA:83155]
  (4Z)-tetradecenoyl-CoA + oxidized [electron-transfer flavoprotein] + H(+) => (2E,4Z)-tetradecadienoyl-CoA + reduced [electron-transfer flavoprotein] [RHEA:83159]
  (6Z)-octadecenoyl-CoA + oxidized [electron-transfer flavoprotein] + H(+) => (2E,6Z)-octadecadienoyl-CoA + reduced [electron-transfer flavoprotein] [RHEA:83207]
  (4Z)-hexadecenoyl-CoA + oxidized [electron-transfer flavoprotein] + H(+) => (2E,4Z)-hexadecadienoyl-CoA + reduced [electron-transfer flavoprotein] [RHEA:83223]
  (11Z)-docosenoyl-CoA(4-) + oxidized [electron-transfer flavoprotein] + H(+) => (2E,11Z)-docosadienoyl-CoA + reduced [electron-transfer flavoprotein] [RHEA:83291]
  (9Z)-eicosenoyl-CoA + oxidized [electron-transfer flavoprotein] + H(+) => (2E,9Z)-eicosadienoyl-CoA + reduced [electron-transfer flavoprotein] [RHEA:83335]
  (7Z)-octadecenoyl-CoA + oxidized [electron-transfer flavoprotein] + H(+) => (2E,7Z)-octadecadienoyl-CoA + reduced [electron-transfer flavoprotein] [RHEA:83371]
  (5Z)-hexadecenoyl-CoA + oxidized [electron-transfer flavoprotein] + H(+) => (2E,5Z)-hexadecadienoyl-CoA + reduced [electron-transfer flavoprotein] [RHEA:83387]
  (9Z,12Z)-octadecadienoyl-CoA + oxidized [electron-transfer flavoprotein] + H(+) => (2E,9Z,12Z)-octadecatrienoyl-CoA + reduced [electron-transfer flavoprotein] [RHEA:48188]
  (7Z,10Z)-hexadecadienoyl-CoA + oxidized [electron-transfer flavoprotein] + H(+) => (2E,7Z,10Z)-hexadecatrienoyl-CoA + reduced [electron-transfer flavoprotein] [RHEA:84463]
  (5Z,8Z)-tetradecadienoyl-CoA + oxidized [electron-transfer flavoprotein] + H(+) => (2E,5Z,8Z)-tetradecatrienoyl-CoA + reduced [electron-transfer flavoprotein] [RHEA:84467]
  (6Z)-dodecenoyl-CoA + oxidized [electron-transfer flavoprotein] + H(+) => (2E,6Z)-dodecadienoyl-CoA + reduced [electron-transfer flavoprotein] [RHEA:84471]
  (4Z)-decenoyl-CoA(4-) + oxidized [electron-transfer flavoprotein] + H(+) => (2E,4Z)-decadienoyl-CoA + reduced [electron-transfer flavoprotein] [RHEA:84475]
  (9Z,12Z,15Z)-octadecatrienoyl-CoA + oxidized [electron-transfer flavoprotein] + H(+) => (2E,9Z,12Z,15Z)-octadecatetraenoyl-CoA + reduced [electron-transfer flavoprotein] [RHEA:84595]
  (7Z,10Z,13Z)-hexadecatrienoyl-CoA + oxidized [electron-transfer flavoprotein] + H(+) => (2E,7Z,10Z,13Z)-hexadecatetraenoyl-CoA + reduced [electron-transfer flavoprotein] [RHEA:84599]
  (5Z,8Z,11Z)-tetradecatrienoyl-CoA + oxidized [electron-transfer flavoprotein] + H(+) => (2E,5Z,8Z,11Z)-tetradecatetraenoyl-CoA + reduced [electron-transfer flavoprotein] [RHEA:84603]
  (6Z,9Z)-dodecadienoyl-CoA + oxidized [electron-transfer flavoprotein] + H(+) => (2E,6Z,9Z)-dodecatrienoyl-CoA + reduced [electron-transfer flavoprotein] [RHEA:84607]
  (4Z,7Z)-decadienoyl-CoA + oxidized [electron-transfer flavoprotein] + H(+) => (2E,4Z,7Z)-decatrienoyl-CoA + reduced [electron-transfer flavoprotein] [RHEA:84611]
  (6Z,9Z,12Z)-octadecatrienoyl-CoA + oxidized [electron-transfer flavoprotein] + H(+) => (2E,6Z,9Z,12Z)-octadecatetraenoyl-CoA + reduced [electron-transfer flavoprotein] [RHEA:84619]
  (4Z,7Z,10Z)-hexadecatrienoyl-CoA + oxidized [electron-transfer flavoprotein] + H(+) => (2E,4Z,7Z,10Z)-hexadecatetraenoyl-CoA + reduced [electron-transfer flavoprotein] [RHEA:84623]
  (6Z,9Z,12Z,15Z)-octadecatetraenoyl-CoA + oxidized [electron-transfer flavoprotein] + H(+) => (2E,6Z,9Z,12Z,15Z)-octadecapentaenoyl-CoA + reduced [electron-transfer flavoprotein] [RHEA:85107]
  (4Z,7Z,10Z,13Z)-hexadecatetraenoyl-CoA + oxidized [electron-transfer flavoprotein] + H(+) => (2E,4Z,7Z,10Z,13Z)-hexadecapentaenoyl-CoA + reduced [electron-transfer flavoprotein] [RHEA:85123]
  Cofactors: FAD
  Location: Mitochondrion matrix
  Evidence for the pathway: by similarity
Member: Medium-chain specific acyl-CoA dehydrogenase, mitochondrial, gene ACADM, UniProt P41367, EC 1.3.8.7
  a medium-chain 2,3-saturated fatty acyl-CoA + oxidized [electron-transfer flavoprotein] + H(+) => a medium-chain (2E)-enoyl-CoA + reduced [electron-transfer flavoprotein] [RHEA:14477] PMID:3233192
  pentanoyl-CoA + oxidized [electron-transfer flavoprotein] + H(+) => (2E)-pentenoyl-CoA + reduced [electron-transfer flavoprotein] [RHEA:43456]
  hexanoyl-CoA + oxidized [electron-transfer flavoprotein] + H(+) => (2E)-hexenoyl-CoA + reduced [electron-transfer flavoprotein] [RHEA:43464]
  octanoyl-CoA + oxidized [electron-transfer flavoprotein] + H(+) => (2E)-octenoyl-CoA + reduced [electron-transfer flavoprotein] [RHEA:48180] PMID:3233192
  decanoyl-CoA + oxidized [electron-transfer flavoprotein] + H(+) => (2E)-decenoyl-CoA + reduced [electron-transfer flavoprotein] [RHEA:48176]
  dodecanoyl-CoA + oxidized [electron-transfer flavoprotein] + H(+) => (2E)-dodecenoyl-CoA + reduced [electron-transfer flavoprotein] [RHEA:47296]
  tetradecanoyl-CoA + oxidized [electron-transfer flavoprotein] + H(+) => (2E)-tetradecenoyl-CoA + reduced [electron-transfer flavoprotein] [RHEA:47316]
  oxidized [electron-transfer flavoprotein] + hexadecanoyl-CoA + H(+) => (2E)-hexadecenoyl-CoA + reduced [electron-transfer flavoprotein] [RHEA:43448]
  Cofactors: FAD
  Location: Mitochondrion matrix
  Evidence for the pathway: curator inference (PMID:3233192)
Member: Short-chain specific acyl-CoA dehydrogenase, mitochondrial, gene ACADS, UniProt P79273, EC 1.3.8.1
  a short-chain 2,3-saturated fatty acyl-CoA + oxidized [electron-transfer flavoprotein] + H(+) => a short-chain (2E)-enoyl-CoA + reduced [electron-transfer flavoprotein] [RHEA:47196]
  butanoyl-CoA + oxidized [electron-transfer flavoprotein] + H(+) => (2E)-butenoyl-CoA + reduced [electron-transfer flavoprotein] [RHEA:24004]
  pentanoyl-CoA + oxidized [electron-transfer flavoprotein] + H(+) => (2E)-pentenoyl-CoA + reduced [electron-transfer flavoprotein] [RHEA:43456]
  hexanoyl-CoA + oxidized [electron-transfer flavoprotein] + H(+) => (2E)-hexenoyl-CoA + reduced [electron-transfer flavoprotein] [RHEA:43464]
  Cofactors: FAD
  Location: Mitochondrion matrix
  Evidence for the pathway: by similarity
Member: (3R)-3-hydroxyacyl-CoA dehydrogenase, gene HSD17B8, UniProt Q9XT00, EC 1.1.1.n12, 1.1.1.62, 1.1.1.239
  a (3R)-3-hydroxyacyl-CoA + NAD(+) => a 3-oxoacyl-CoA + NADH + H(+) [RHEA:32711]
  17beta-estradiol + NAD(+) <=> estrone + NADH + H(+) [RHEA:24612]
  testosterone + NAD(+) => androst-4-ene-3,17-dione + NADH + H(+) [RHEA:14929]
  17beta-hydroxy-5alpha-androstan-3-one + NAD(+) => 5alpha-androstan-3,17-dione + NADH + H(+) [RHEA:41992]
  Location: Mitochondrion matrix
  Evidence for the pathway: by similarity

Pathway: mitochondrial fatty acid beta-oxidation (lipid metabolism) in Sus scrofa (Pig).
